# ataxin 2
Class: protein
Family: Ataxin proteins
Genes: human ATXN2

Ligands:
ATXN2 degron (binding; human; Degron degrader)